MNXR135924: phosphoethanolamine transferase (c-C16:1)

Reaction: phosphatidylethanolamine dioctadec-11-enoyl + alpha-Kdo-(2->4)-alpha-Kdo-(2->6)-lipid A (E. coli) = 1,2-Diacyl-sn-glycerol (dioctadec-11-enoyl, n-C18:1) + 7-O-[2-aminoethoxy(hydroxy)phosphoryl]-alpha-D-Kdo-(2->4)-alpha-D-Kdo-(2->6)-lipid A
Not balanced or not checked.
Compounds:
- phosphatidylethanolamine dioctadec-11-enoyl (MNXM162770; seedM:cpd15534)
- alpha-Kdo-(2->4)-alpha-Kdo-(2->6)-lipid A (E. coli) (MNXM730505; chebi:58540), C110H196N2O39P2, charge -6, SMILES CCCCCCCCCCCCCC(=O)O[C@H](CCCCCCCCCCC)CC(=O)O[C@@H]1[C@@H](NC(=O)C[C@@H](CCCCCCCCCCC)OC(=O)CCCCCCCCCCC)[C@H](OC[C@H]2O[C@H](OP(=O)([O-])[O-])[C@H](NC(=O)C[C@H](O)CCCCCCCCCCC)[C@@H](OC(=O)C[C@H](O)CCCCCCCCCCC)[C@@H]2O)O[C@H](CO[C@]2(C(=O)[O-])C[C@@H](O[C@]3(C(=O)[O-])C[C@@H](O)[C@@H](O)[C@@H]([C@H](O)CO)O3)[C@@H](O)[C@@H]([C@H](O)CO)O2)[C@H]1OP(=O)([O-])[O-]
- 1,2-Diacyl-sn-glycerol (dioctadec-11-enoyl, n-C18:1) (MNXM3775; biggM:12dgr181), C39H72O5, charge 0, SMILES CCCCCCC=CCCCCCCCCCC(=O)OCC(CO)OC(=O)CCCCCCCCCC=CCCCCCC
- 7-O-[2-aminoethoxy(hydroxy)phosphoryl]-alpha-D-Kdo-(2->4)-alpha-D-Kdo-(2->6)-lipid A (MNXM731247; metacycM:CPD-11653), C112H202N3O42P3, charge -6, SMILES CCCCCCCCCCCCCC(=O)O[C@H](CCCCCCCCCCC)CC(=O)O[C@@H]1[C@@H](NC(=O)C[C@@H](CCCCCCCCCCC)OC(=O)CCCCCCCCCCC)[C@H](OC[C@H]2O[C@H](OP(=O)([O-])[O-])[C@H](NC(=O)C[C@H](O)CCCCCCCCCCC)[C@@H](OC(=O)C[C@H](O)CCCCCCCCCCC)[C@@H]2O)O[C@H](CO[C@@]2(C(=O)[O-])C[C@@H](O[C@]3(C(=O)[O-])C[C@@H](O)[C@@H](O)[C@@H]([C@@H](CO)OP(=O)([O-])OCC[NH3+])O3)[C@@H](O)[C@@H]([C@H](O)CO)O2)[C@H]1OP(=O)([O-])[O-]

The same reaction in each source database:
- ModelSEED rxn09083 (phosphoethanolamine transferase (c-C16:1); PETNT181pp): kdo2-lipid a + phosphatidylethanolamine dioctadec-11-enoyl = 1,2-Diacyl-sn-glycerol dioctadec-11-enoyl + phosphoethanolamine KDO(2)-lipid (A)
